Relations of Homo sapiens Folate in Recon X, through Pathway Commons
These relations were computed from reaction records, so a cited paper may support only one of the underlying steps.

Folate is produced from dihydrofolate(2-) [PMID 1631094, 6882460, 15153070].
Folate is used to produce dihydrofolate(2-) [PMID 962851, 1631094, 4396284, 6882460, 15153070, 16171773].